References for The Tolaasin Channel-forming (Tolaasin) Family (TC 1.D.4)
============================================================

Bender, C.L., F. Alarcòn-Chaidez, and D.C. Gross. (1999). Pseudomonas syringae phytotoxins: mode of action, regulation, and biosynthesis by peptide and polyketide synthetases. Microbiol. Mol. Biol. Rev. 63: 266-292.
Cho, K.-H. and Y.-K. Kim. (2003). Two types of ion channel formation of tolaasin, a Pseudomonas peptide toxin. FEMS Microbiol. Lett. 221: 221-226.
Rainey, P.B., C.L. Brodey, and K. Johnstone. (1991). Biological properties and spectrum of activity of tolaasin, a lipodepsipeptide toxin produced by the mushroom pathogen Pseudomonas tolaasii. Physiol. Mol. Plant Pathol. 39: 57-70.